Caption: Full text of the overview summary.CrPyr increases the abundance of Prevotella, a key rumen bacterium involved in volatile fatty acid (VFA) production, and enriches metabolic pathways related to energy metabolism (ATP synthesis, pyruvate metabolism) and antioxidant defense (glutathione metabolism). In vitro experiments as well as RMT studies in mice further validate these findings, demonstrating that CrPyr promotes VFAs synthesis and enhances ATP production via the electron transport phosphorylation (ETP) pathway. K01469 (OPLAH, OXP1, oplAH; 5-oxoprolinase), K01425 (glsA, GLS; glutaminase), K01919 (gshA; glutamate-cysteine ligase), and K00383 (GSR, gor; glutathione reductase)
Paper: Rumen microbiota-associated stress alleviation by creatine pyruvate in newly received cattle: a multi-omics study. Kang Mao, et al. Microbiome. 2026;14(NA). PMC13069763, F8
Pathway figure: Full text of the overview summary
